tp53bp2b (ZFIN:ZDB-GENE-050208-453)
Organism: Danio rerio
Type: Gene Ontology causal activity model

Annotated activities:
- tp53bp2b acts causally upstream of or within cilium movement [mutant phenotype: PMID 25139857]
- tp53bp2b acts causally upstream of or within negative regulation of phosphatidylinositol 3-kinase/protein kinase B signal transduction [mutant phenotype: PMID 24362258]
- tp53bp2b acts causally upstream of or within chordate embryonic development [mutant phenotype: PMID 24362258]
Other statements:
- tp53bp2b (located in cytoplasm) [direct assay: PMID 25139857]